Organism: Bifidobacterium angulatum DSM 20098
Source: RegPrecise 3
Regulator type: Transcription factor
Size: 3 genes in 2 operons
Method: comparative genomics reconstruction; positions are relative to the first gene's start codon

Regulated operons:
- lacS. Site: TTTTGTTTAGTAAACATTT at -97 (score 5). Genes: lacS (BIFANG_00296): Lactose and galactose permease, GPH translocator family.
- lacL-lacM. Site: GTTTGTTTAGTAAACAAAG at -83 (score 4.5). Genes: lacL (BIFANG_00292): Beta-galactosidase, large subunit (EC 3.2.1.23); lacM (BIFANG_00293): Beta-galactosidase, small subunit (EC 3.2.1.23).

Regulon: LacR regulon
Biological process: Lactose utilization
Effector: Lactose
Regulator family: LacI
Regulator locus tag: BIFANG_00295
Regulog: LacR - Bifidobacteriaceae
